Transcription factor: CAT (catalase)
Species: Homo sapiens
Database: OmniPath curated transcription factor targets

Targets, with the resources that list them (1):
- FOXA2 (forkhead box A2): KEGG
